AT4G24973
Organism: Arabidopsis thaliana

Receptors in cell-cell communication lists:
EMS1 (Leucine-rich repeat receptor protein kinase EMS1): listed by PlantPhoneDB; from interactome2.0